Pathway figure: Flow chart illustrating the different computational steps for the analysis performed in this study
Paper: Cholesterol synthesis pathway genes in prostate cancer are transcriptionally downregulated when tissue confounding is minimized. Morten Beck Rye, et al. BMC Cancer. 2018;18:478. PMC5922022, F1

Caption: Flow chart illustrating the different computational steps for the analysis performed in this study. 1) Histopathology (HP) is used to create balanced and unbalanced datasets independently for the Bertilsson (marked green) and Chen (marked red) cohorts. 2) Differentially expressed genes for the HP-based balanced and unbalanced datasets are calculated for the Bertilsson and Chen cohorts. 3) Two stroma gene-sets are identified independently based on gene p-value relationships between the HP-based balanced and unbalanced datasets in the Bertilsson and Chen cohorts, respectively. 4) Gene Set Enrichment Analysis (GSEA) scores for all samples in all seven cohorts are calculated based on the two stroma gene-sets. These gene-sets are not combined, ensuring two independent GSEA stroma predictions for each sample in each cohort. 5) The GSEA scores are used to separate the five cohorts with both cancer and normal samples (including the cohorts from Bertilsson and Chen) into balanced and unbalanced datasets. The two remaining cohorts (Sboner and Erho) are only separated into groups with high and low stroma content. 6) Differentially expressed genes are calculated individually for the five cohorts with both cancer and normal samples. 7) Balanced and unbalanced datasets from the five-study-cohort are merged into one meta-analysis for differential expression. Balanced and unbalanced datasets from the five-study-cohort, as well as high and low stroma datasets from the Sboner and Erho cohorts are merged into one meta-analysis of the seven-study-cohort
